Granaticin biosynthetic gene cluster (DoBISCUIT) (part 1 of 2)

Organism: Streptomyces violaceoruber; strain Tü22

Genes, in cluster order
- gra-orf7 (Grana_00010, AJ011500 2400-1099, -): putative serine/threonine protein kinase. 5.1 general function
- gra-orf8 (Grana_00020, AJ011500 3022-2474, -): hypothetical protein. 5.4 hypothetical protein
  PMID 9831526: The granaticin biosynthetic gene cluster of Streptomyces violaceoruber Tu22: sequence analysis and expression in a heterologous host. (Chem Biol. , 1998) Curator's comment: entire granaticin gene cluster(gra cluster)の報告。 gra-ORF8はSARP-binding sitesの有力な走行によって先行されるので、granaticin生合成経路と機能的な関係が暗示される。
- gra-orf9 (Grana_00030, AJ011500 3462-4313, +): putative transcriptional regulator. SARP family; 4.1 transcriptional regulator
  PMID 9831526: The granaticin biosynthetic gene cluster of Streptomyces violaceoruber Tu22: sequence analysis and expression in a heterologous host. (Chem Biol. , 1998) PMID 15358431: Widespread activation of antibiotic biosynthesis by S-adenosylmethionine in streptomycetes. (FEMS Microbiol Lett. , 2004) Curator's comment: [PMID: 9831526](1998) entire granaticin gene cluster(gra cluster)の報告。 ORF9: pathway-specific transcriptional activetor actII-ORF4 homologue -- [PMID:15358431](2004) granaticinは生合成経路ではSAM-dependent methylationを必要としないが、低濃度のSAMで処理されたとき、産生が約2倍に増えた。 SAMのメチル化産物であるSAHでも同様の効果あり。 pathway-specific regulatorであるgra-orf9の転写は外因性SAM処理によって活性化される。 Related Reference ACC P25047 NITE Adria_00210 PmId PMID 1729206: Regulation of secondary metabolism in Streptomyces spp. and overproduction of daunorubicin in Streptomyces peucetius. (J Bacteriol. , 1992) PMID 7868593: Functional characterization and transcriptional analysis of the dnrR1 locus, which controls daunorubicin biosynthesis in Streptomyces peucetius. (J Bacteriol. , 1995) PMID 8971703: Purification and characterization of the DNA-binding protein DnrI, a transcriptional factor of daunorubicin biosynthesis in Streptomyces peucetius. (Mol Microbiol. , 1996) PMID 16545946: Feedback regulation of doxorubicin biosynthesis in Streptomyces peucetius. (Res Microbiol. , 2006) PMID 20529134: Modulation of dnrN expression by intracellular levels of DnrO and daunorubicin in Streptomyces peucetius. (FEMS Microbiol Lett. , 2010) PMID 2
- gra-orf10 (Grana_00040, AJ011500 5026-4418, -): putative two-component system response regulator. 4.1 transcriptional regulator
  PMID 9831526: The granaticin biosynthetic gene cluster of Streptomyces violaceoruber Tu22: sequence analysis and expression in a heterologous host. (Chem Biol. , 1998) Curator's comment: entire granaticin gene cluster(gra cluster)の報告。 ORF10: Response regulator of two-component system 配列解析のみ。 gra-ORF11 and gra-ORF10の産物は、細菌のtwo-component sensory kinase/response regulator pairs(S.subtilis_degS and degU)に似ている。 Related Reference ACC Q54821 NITE Adria_00100 PmId PMID 7868594: Regulation of daunorubicin production in Streptomyces peucetius by the dnrR2 locus. (J Bacteriol. , 1995) PMID 8892835: The DnrN protein of Streptomyces peucetius, a pseudo-response regulator, is a DNA-binding protein involved in the regulation of daunorubicin biosynthesis. (J Bacteriol. , 1996) PMID 10846224: The dnrO gene encodes a DNA-binding protein that regulates daunorubicin production in Streptomyces peucetius by controlling expression of the dnrN pseudo response regulator gene. (Microbiology. , 2000) PMID 20122958: The activator/repressor protein DnrO of Streptomyces peucetius binds to DNA without changing its topology. (Int J Biol Macromol. , 2010) PMID 20529134: Modulation of dnrN expression by intracellular levels of DnrO and daunorubicin in Streptomyces peucetius. (FEMS Microbiol Lett. , 2010) PMID 20158521: Daunorubicin efflux in Streptomyces peucetius modulates biosynthesis by feedback regulation. (FEMS Microbiol Lett. , 2010) Curator's comment: 122nd(Q54821) 46%, 3e-44 Streptomyces peucetius_dnr
- gra-orf11 (Grana_00050, AJ011500 6345-5125, -): putative two-component system histidine kinase. 5.1 general function
  PMID 9831526: The granaticin biosynthetic gene cluster of Streptomyces violaceoruber Tu22: sequence analysis and expression in a heterologous host. (Chem Biol. , 1998) Curator's comment: entire granaticin gene cluster(gra cluster)の報告。 ORF11: Sensor kinase of two-component system 配列解析のみ。 gra-ORF11 and gra-ORF10の産物は、細菌のtwo-component sensory kinase/response regulator pairs(S.subtilis_degS and degU)に似ている。 Related Reference ACC O34757 PmId PMID 15090506: The membrane fluidity sensor DesK of Bacillus subtilis controls the signal decay of its cognate response regulator. (J Bacteriol. , 2004) Curator's comment: Blast 201st, id32%, 2e-18, N末イマイチ(膜貫通ドメインあり) B.subtilis_desK Sensor histidine kinase desK DesKのC末がautokinaseで、DesRにリン酸パスを行なっていることを示している。 また、DesKのN末にある膜貫通領域がsenseに必須であるとも言っている。 Family/Domain FD IPR011712 Curator's comment: [IPR011712] Signal transduction histidine kinase, subgroup 3, dimerisation and phosphoacceptor domain (Domain) function; GO:0000155 two-component sensor activity GO:0046983 protein dimerization activity
- gra-orf12 (Grana_00060, AJ011500 8971-6716, -): bacteriocin biosynthesis cyclodehydratase domain protein. 5.2 function unknown
  PMID 9831526: The granaticin biosynthetic gene cluster of Streptomyces violaceoruber Tu22: sequence analysis and expression in a heterologous host. (Chem Biol. , 1998) Curator's comment: entire granaticin gene cluster(gra cluster)の報告。 ORF12: Unknown Related Reference ACC Q52QI6 PmId PMID 15883371: Patellamide A and C biosynthesis by a microcin-like pathway in Prochloron didemni, the cyanobacterial symbiont of Lissoclinum patella. (Proc Natl Acad Sci U S A. , 2005) Curator's comment: Blast 16th, id39%, 1e-134 Prochloron didemni_patD Adenylation/heterocyclization protein CyanobacteriumであるProchloron didemniの産生するLantibioticのクラスターを解析。 patDを含むクラスターを導入することでLantibioticを生産することを確認。 構造遺伝子とPeptidase以外にはpatD遺伝子しか含まれないため、このORFがAdenylationとHeterocyclizationを起こすと推測している。 PatDはN末にAdenylation活性、C末にHeterocyclization活性があるのではないかと推察。 Family/Domain FD IPR022291 Curator's comment: [IPR022291] Bacteriocin biosynthesis, cyclodehydratase (Domain)
- gra-orf13 (Grana_00070, AJ011500 9232-9059, -): hypothetical protein. 5.4 hypothetical protein
  PMID 9831526: The granaticin biosynthetic gene cluster of Streptomyces violaceoruber Tu22: sequence analysis and expression in a heterologous host. (Chem Biol. , 1998) Curator's comment: entire granaticin gene cluster(gra cluster)の報告。 ORF13: Unknown
- gra-orf14 (Grana_00080, AJ011500 10515-9367, -): putative C-glycosyltransferase. D-olivose; 2.3 modification addition of sugar moiety
  PMID 7476861: Identification of Streptomyces violaceoruber Tu22 genes involved in the biosynthesis of granaticin. (Mol Gen Genet. , 1995) PMID 9831526: The granaticin biosynthetic gene cluster of Streptomyces violaceoruber Tu22: sequence analysis and expression in a heterologous host. (Chem Biol. , 1998) Curator's comment: [PMID: 9831526](1998) entire granaticin gene cluster(gra cluster)の報告。 PKS genesから約10kbpのところにあるfragmentから5ORFs(ORF1-5=gra-ORF18-14?)をクローニングしている[PMID: 7476861]での配列(Q56176)を修正。 gra-ORF14には、granaticin → granaticin Bへ変換するためのgranaticinへのrhodinose付着という通常のglycoside結合を割り当てている。 granaticin形成に至るC-glycosilationについては、1979年の論文を参照している。 Related Reference ACC Q9ZGC0 NITE Lando_00200 PmId PMID 15977274: LanGT2 Catalyzes the First Glycosylation Step during landomycin A biosynthesis. (Chembiochem. , 2005) PMID 21513888: Rational design of an aryl-C-glycoside catalyst from a natural product O-glycosyltransferase. (Chem Biol. , 2011) Curator's comment: Blast 5th, id45%, 8e-82 Streptomyces cyanogenus_lanGT2 Glycosyl transferase homolog [Lando_00200]D-olivose glycosyltransferase --- [PMID: 15977274](2005) abstract lanGT2不活化mutantの産物は糖側鎖を欠損。よってLanGT2がhexasaccharide生合成においてpriming glycosyl transfer(polyketide骨格のO-8へのD-olivoseの付着)を触媒することを示す。 lanGT2 mutantでurdGT2を発現すると新規C-glycosylated angucyclineが産生されるのを確認している。 よってLanGT2とUrdGT2は似ているが異なる機能を持つ。 --- [PMID: 21513888](2011) O-glycosyltransferase LanGT2を操作して、UrdGT2のようなC-Glycosylation活性を持つようにしている。 LanGT2, UrdGT2の反応メカニズムを提唱。 ACC Q9RPA7 NITE Urd
- gra-orf15 (Grana_00090, AJ011500 10869-12542, +): putative drug resistance transporter. 4.3 transport
  PMID 7476861: Identification of Streptomyces violaceoruber Tu22 genes involved in the biosynthesis of granaticin. (Mol Gen Genet. , 1995) PMID 9831526: The granaticin biosynthetic gene cluster of Streptomyces violaceoruber Tu22: sequence analysis and expression in a heterologous host. (Chem Biol. , 1998) Curator's comment: [PMID: 7476861](1995) abstract ORF4(=gra-ORF15)を含む7.3kbp領域の配列解析。 tetracycline and methylenomycinに抵抗性を与えるタンパクと類似性あり。 よってactive efflux mechanismにより細胞外にgranaticinを移動するのに関連すると示唆される。 -- [PMID: 9831526](1998) entire granaticin gene cluster(gra cluster)の報告。 ORF15: Transmembrane protein(Export) actII-ORF2 homologue Related Reference ACC Q53769 PmId PMID 8534971: A self-defense gene homologous to tetracycline effluxing gene essential for antibiotic production in Streptomyces aureofaciens. (Biosci Biotechnol Biochem. , 1995) Curator's comment: 20th(Q53769) 42%, 4e-86 Streptomyces aureofaciens_tcr3(tcrC) Tcr3 protein tcrC gene-inactivated strainsでtetracyclineへの抵抗性と抗生物質生産性は90%低下する。
- gra-orf16 graD (Grana_00100, AJ011500 12912-13973, +): putative glucose-1-phosphate thymidylyltransferase putative dTDP-glucose synthase. 2.3 modification addition of sugar moiety; EC 2.7.7.24
  PMID 7476861: Identification of Streptomyces violaceoruber Tu22 genes involved in the biosynthesis of granaticin. (Mol Gen Genet. , 1995) PMID 9831526: The granaticin biosynthetic gene cluster of Streptomyces violaceoruber Tu22: sequence analysis and expression in a heterologous host. (Chem Biol. , 1998) Curator's comment: [PMID: 7476861](1995) abstract ORF3(=gra-orf16)を含む7.3kbp領域の配列解析。 ORF3によってコードされるAA配列(GraD)はStreptomyces griseusのdTDP-glucose synthase_StrDに似ている。 -- [PMID: 9831526](1998) entire granaticin gene cluster(gra cluster)の報告。 renameあり。 ORF2→ORF17 ORF3→ORF16 ORF16: dTDP-1-glucose synthase [sugar] gra-orf16については配列解析のみ。 dTDP-1-glucose synthase(EC 2.7.7.24)として機能すると提唱されている。 Related Reference ACC Q2HR55 NITE Sch475_00270 PmId PMID 18051285: Cloning and expression of glucose-1-phosphate thymidylyltransferase gene (schS6) from Streptomyces sp. SCC-2136. (J Microbiol Biotechnol. , 2007) Curator's comment: 5th(Q2HR55) 58%, 1e-116 Streptomyces sp. SCC 2136_schS6 Putative dNDP-glucose synthetase schS6をE.coliで発現、精製、酵素活性測定。 glucose-1-phosphate thymidylyltransferase活性を示す。 dTTP + alpha-D-glucose-1-phosphate → dTDP-D-glucose + pyrophosphate ACC Q194R4 NITE Mith_00060 PmId PMID 9150235: Cloning and insertional inactivation of Streptomyces argillaceus genes involved in the earliest steps of biosynthesis of the sugar moieties of the antitumor polyketide mithramycin. (J Bacteriol. , 1997) Curator's comment: 20th(Q194R4) 55%, 1e-102 Streptomyces argillaceus_mtmD DTDP-glucose synthase E. 
- gra-orf17 graE (Grana_00110, AJ011500 13970-14935, +): dTDP-glucose 4,6-dehydratase. 2.3 modification addition of sugar moiety; EC 4.2.1.46
  PMID 7476861: Identification of Streptomyces violaceoruber Tu22 genes involved in the biosynthesis of granaticin. (Mol Gen Genet. , 1995) PMID 9831526: The granaticin biosynthetic gene cluster of Streptomyces violaceoruber Tu22: sequence analysis and expression in a heterologous host. (Chem Biol. , 1998) Curator's comment: [PMID: 7476861](1995) abstract ORF2(=gra-orf17)を含む7.3kbp領域の配列解析など。 ORF2によってコードされるGraEのAA配列はStrEに似ている。 E.coliでORF2を発現させると、dTDP-glucose→dTDP-4-keto-6-deoxy-D-glucoseへの変換を触媒することができた(controlの5倍)。よって、ORF2はdTDP-glucose dehydrataseをコードする。 -- [PMID: 9831526](1998) entire granaticin gene cluster(gra cluster)のまとめ報告。 renameあり。 ORF2→ORF17 ORF3→ORF16
- gra-orf18 (Grana_00120, AJ011500 15086-15694, +): hypothetical protein. 5.4 hypothetical protein
  PMID 9831526: The granaticin biosynthetic gene cluster of Streptomyces violaceoruber Tu22: sequence analysis and expression in a heterologous host. (Chem Biol. , 1998) Curator's comment: entire granaticin gene cluster(gra cluster)の報告。 ORF18: cyclase-dehydratase? 配列解析のみ。 actVI-ORF3 homologue Related Reference ACC Q9ADD7 NITE Actino_00050 PmId PMID 10805574: Chemical characterisation of disruptants of the Streptomyces coelicolor A3(2) actVI genes involved in actinorhodin biosynthesis. (J Antibiot (Tokyo). , 2000) PMID 12421300: Primary and secondary metabolism, and post-translational protein modifications, as portrayed by proteomic analysis of Streptomyces coelicolor. (Mol Microbiol. , 2002) Curator's comment: Blast 4th, id35%, 1e-20 Streptomyces coelicolor_SCO5074 Putative dehydratase [Actino_00050]hypothetical protein_actVI-ORF3 -- [PMID: 10805574](2000) ORF3破壊株でもactinorhodin産生あり。wildの55%。 -- [PMID:12421300](2002) 菌糸体抽出液のプロテオミクス解析。全長ActVI-ORF3は検出されない。 N末31 or 34aaが切断されたformで検出され、SignalP予測もこれに一致する。 whole cell extractよりexternal SDS extractで検出される。 よって、ActVI-ORF3は細胞壁マトリックスに排出されると示唆される。
- gra-orf19 (Grana_00130, AJ011500 15846-16508, +): hypothetical protein. 5.4 hypothetical protein
  note: contains possible CXXC motif (glutaredoxin/thioredoxin superfamily)
  PMID 9831526: The granaticin biosynthetic gene cluster of Streptomyces violaceoruber Tu22: sequence analysis and expression in a heterologous host. (Chem Biol. , 1998) Curator's comment: entire granaticin gene cluster(gra cluster)の報告。 ORF19: Disulphide bond-forming protein ? (Regulation ?) 配列解析のみ。 glutaredoxin/thioredoxin superfamilyのredox sensorsに見られるCXXC motifの保存あり。 ORF19産物はおそらくORF20産物と一緒に、細胞の酸化還元電位の変化に応答してgranaticinへの抵抗性を調節するかもしれない。
- gra-orf20 (Grana_00140, AJ011500 16510-17100, +): putative transcriptional regulator. 4.1 transcriptional regulator
  PMID 9831526: The granaticin biosynthetic gene cluster of Streptomyces violaceoruber Tu22: sequence analysis and expression in a heterologous host. (Chem Biol. , 1998) Curator's comment: entire granaticin gene cluster(gra cluster)の報告。 ORF20: Transcriptional activator in redox control (Regulation) 配列解析のみ。E.coli_SoxRに似ている。 SoxRは分かれて転写されるSoxSと共に働くが、ORF20にSoxS homologは隣接していない。 ORF19産物はおそらくORF20産物と一緒に、細胞の酸化還元電位の変化に応答してgranaticinへの抵抗性を調節するかもしれない。 Related Reference ACC E3T498 PmId PMID 21604555: [Function of the granaticin biosynthetic gene orf20 from Streptomyces vietnamensis]. (Wei Sheng Wu Xue Bao. , 2011) Curator's comment: granaticin産生できるStreptomyces vietnamensisのgra-orf20での実験あり(abstract)。 (E3T498)に相当するが、UniProt ver.26.0には含まれていない。 Blast id 83.16%, 3e-87 Streptomyces vietnamensis_ORF Names: gra-orf20 Putative transcriptional activator orf20はE.coliでのsoxR geneを補完できる。しかし、S.vietnamensisにおける抗酸化ストレス応答調節に関連しない。その代り、granaticin産生でのnegativeな効果を課す(orf20削除でgranaticin産生増加)。
- gra-orf21 (Grana_00150, AJ011500 18408-17206, -): putative FMNH2-dependent monooxygenase. two-component system C-6 quinone formation C-8 hydroxylate; 3.3 modification reduction
  PMID 9831526: The granaticin biosynthetic gene cluster of Streptomyces violaceoruber Tu22: sequence analysis and expression in a heterologous host. (Chem Biol. , 1998) PMID 23601640: Biosynthetic conclusions from the functional dissection of oxygenases for biosynthesis of actinorhodin and related streptomyces antibiotics. (Chem Biol. , 2013) Curator's comment: entire granaticin gene cluster(gra cluster)の報告。 ORF21: Hydroxylase(Tailoring) 配列解析のみ actVA-ORF5 homolog -- [PMID:23601640](2013) abstract flavin:NADH oxidoreductaseとtwo-component enzyme system を形成するflavin-dependent monooxygenase(ActVA-ORF5, Gra-ORF21, Med-ORF7, AlnT)についての機能解析。 ActVA-ORF5 と Gra-ORF21は、真ん中の環にあるC-6でのp-quinone形成と、外側の環でのC-8 hydroxylationの両方をできるが、Med-ORF7 はp-quinone形成しかできない。 AlnT は外側の環でのp-quinone形成に関与する。 Related Reference ACC Q53907 NITE Actino_00110 PmId PMID 18245777: Mechanism and regulation of the Two-component FMN-dependent monooxygenase ActVA-ActVB from Streptomyces coelicolor. (J Biol Chem. , 2008) PMID 19246012: Biosynthesis of actinorhodin and related antibiotics: discovery of alternative routes for quinone formation encoded in the act gene cluster. (Chem Biol. , 2009) PMID 22086671: Epoxyquinone formation catalyzed by a two-component flavin-dependent monooxygenase involved in biosynthesis of the antibiotic actinorhodin. (Chembiochem. , 2011) PMID 23601640: Biosynthetic conclusions from the functional dissection of oxygenases for biosynthesis of actinorhodin and related streptomyces antibiotics. (Che
- gra-orf22 (Grana_00160, AJ011500 18558-19472, +): putative NDP-hexose C-4 ketoreductase. L-rhodinose; 2.3 modification addition of sugar moiety
  PMID 9831526: The granaticin biosynthetic gene cluster of Streptomyces violaceoruber Tu22: sequence analysis and expression in a heterologous host. (Chem Biol. , 1998) PMID 11269719: Identification of four genes from the granaticin biosynthetic gene cluster of Streptomyces violaceoruber Tu22 involved in the biosynthesis of L-rhodinose. (J Antibiot (Tokyo). , 2001) Curator's comment: [PMID: 9831526](1998) entire granaticin gene cluster(gra cluster)の報告。 ORF22: deoxyhexose生合成に関連したoxidoreductasesの可能性あり。 -- [PMID: 11269719](2001) ORF22-25の各不活化mutantsは、dihydrogranaticin B産生ができなくなり、granaticinを蓄積する。 dihydrogranaticin Bはgranaticin Bの前駆体。 granaticin BはgranaticinにL-rhodinoseが追加された構造。 よって、ORF22-25はどれもL-rhodinose形成・付着に関連。 pathwayでの割り当ては配列相同性から。 Related Reference ACC O33708 NITE Adria_00200 PmId PMID 9209071: Cloning and characterization of the Streptomyces peucetius dnmZUV genes encoding three enzymes required for biosynthesis of the daunorubicin precursor thymidine diphospho-L-daunosamine. (J Bacteriol. , 1997) PMID 10631513: A two-plasmid system for the glycosylation of polyketide antibiotics: bioconversion of epsilon-rhodomycinone to rhodomycin D. (Chem Biol. , 1999) PMID 9447597: Production of the antitumor drug epirubicin (4'-epidoxorubicin) and its precursor by a genetically engineered strain of Streptomyces peucetius. (Nat Biotechnol. , 1998) Curator's comment: 6th(O33708) 36%, 7e-29 Streptomyces peucetius_dnmV thymidine diphospho-4-keto-2,3,6-trideoxyhexulose reductase [Adria_0020
- gra-orf23 (Grana_00170, AJ011500 19615-20916, +): putative pyridoxamine 5'-monophosphate-dependent NDP-hexose C-3 dehydratase. L-rhodinose; 2.3 modification addition of sugar moiety
  PMID 9831526: The granaticin biosynthetic gene cluster of Streptomyces violaceoruber Tu22: sequence analysis and expression in a heterologous host. (Chem Biol. , 1998) PMID 11269719: Identification of four genes from the granaticin biosynthetic gene cluster of Streptomyces violaceoruber Tu22 involved in the biosynthesis of L-rhodinose. (J Antibiot (Tokyo). , 2001) Curator's comment: [PMID: 9831526](1998) entire granaticin gene cluster(gra cluster)の報告。 ORF23: Yersinia pseudotuberculosis ascC(rfbH)のhomolog. 配列解析のみ。 -- [PMID: 11269719](2001) ORF22-25の各不活化mutantsは、dihydrogranaticin B産生ができなくなり、granaticinを蓄積する。 dihydrogranaticin Bはgranaticin Bの前駆体。 granaticin BはgranaticinにL-rhodinoseが追加された構造。 よって、ORF22-25はどれもL-rhodinose形成・付着に関連。 pathwayでの割り当ては配列相同性から。 Y.pseudotuberculosisでのenzyme E1(AscC) and E3(AscD)での3-deoxygenation機構を参照しているが、gra clusterはascDのhomologを含んでいない。 Related Reference ACC Q9L4S6 NITE Urd_00240 PmId PMID 11094336: The NDP-sugar co-substrate concentration and the enzyme expression level influence the substrate specificity of glycosyltransferases: cloning and characterization of deoxysugar biosynthetic genes of the urdamycin biosynthetic gene cluster. (Chem Biol. , 2000) PMID 17434221: Surprising production of a new urdamycin derivative by S. fradiae Delta urdQ/R. (J Biotechnol. , 2007) Curator's comment: Blast 3rd, id71%, 0.0 Streptomyces fradiae_urdQ NDP-hexose 3,4-dehydratase UrdQ [Urd_00240]putative pyridoxamine 5'-monophosphate-dependent NDP-hexose C-3 dehydratase --- [
- gra-orf24 (Grana_00180, AJ011500 22245-21004, -): hypothetical protein. L-rhodinose; 5.3 uncharacterized protein (biosynthesis involved)
  PMID 9831526: The granaticin biosynthetic gene cluster of Streptomyces violaceoruber Tu22: sequence analysis and expression in a heterologous host. (Chem Biol. , 1998) PMID 11269719: Identification of four genes from the granaticin biosynthetic gene cluster of Streptomyces violaceoruber Tu22 involved in the biosynthesis of L-rhodinose. (J Antibiot (Tokyo). , 2001) Curator's comment: [PMID: 9831526](1998) entire granaticin gene cluster(gra cluster)の報告。 ORF24: Unknown ORF25と翻訳共役。 -- [PMID: 11269719](2001) ORF22-25の各不活化mutantsは、dihydrogranaticin B産生ができなくなり、granaticinを蓄積する。 dihydrogranaticin Bはgranaticin Bの前駆体。 granaticin BはgranaticinにL-rhodinoseが追加された構造。 よって、ORF22-25はどれもL-rhodinose形成・付着に関連。 pathwayでの割り当ては配列相同性から。 でも、ORF24はDBで意味ある類似性が見られないので機能不明。 可能性として挙げられているのが、 ORF23によって触媒される3-deoxygenation反応の完成に必要なreductase機能。 または全体的な生合成経路の(dihydro)granaticin B分岐を特異的にコントロールするregulatory機能。
- gra-orf25 (Grana_00190, AJ011500 22829-22242, -): putative NDP-hexose epimerase. L-rhodinose; 2.3 modification addition of sugar moiety; EC 5.1.3.-
  PMID 9831526: The granaticin biosynthetic gene cluster of Streptomyces violaceoruber Tu22: sequence analysis and expression in a heterologous host. (Chem Biol. , 1998) PMID 11269719: Identification of four genes from the granaticin biosynthetic gene cluster of Streptomyces violaceoruber Tu22 involved in the biosynthesis of L-rhodinose. (J Antibiot (Tokyo). , 2001) Curator's comment: UniProtでORF25とORF27のproduct nameが逆に登録されている模様。 --- [PMID: 9831526](1998) entire granaticin gene cluster(gra cluster)の報告。 ORF25: dTDP-4-keto-6-deoxyglucose-3,5-epimeraseに似ている。 dTDP-4-keto-2,3,6-trideoxyglucoseのC-5 methyl基の異性化が提唱されている。 -- [PMID: 11269719](2001) ORF22-25の各不活化mutantsは、dihydrogranaticin B産生ができなくなり、granaticinを蓄積する。 dihydrogranaticin Bはgranaticin Bの前駆体。 granaticin BはgranaticinにL-rhodinoseが追加された構造。 よって、ORF22-25はどれもL-rhodinose形成・付着に関連。 pathwayでの割り当ては配列相同性から。 Related Reference ACC Q9S0P2 NITE Aver_00150 PmId PMID 11451669: Insights about the biosynthesis of the avermectin deoxysugar L-oleandrose through heterologous expression of Streptomyces avermitilis deoxysugar genes in Streptomyces lividans. (Chem Biol. , 2001) Curator's comment: 56th(Q9S0P2) 49%, 8e-39 Streptomyces avermitilis_aveBV(avrF) dTDP-4-keto-6-deoxyhexose 3,5-epimerase [Aver_00150]dTDP-4-keto-6-deoxyhexose 5-epimerase --- [PMID: 11451669](2001) Table1. avrF/aveBV: dTDP-4-keto-6-deoxyglucose 3-epimerase  (本文を読むと5-epimeraseの間違いと思われる。) S.lividansでS.avermitilis avrBCDEFGHIを発現させて外因性aglyconeと反応させて産物解析。 delta-avrFな発現株では、C-13にD-olivos
- gra-orf26 (Grana_00200, AJ011500 23872-22844, -): dTDP-hexose C-3 ketoreductase. D-olivose L-rhodinose; 2.3 modification addition of sugar moiety
  PMID 9831526: The granaticin biosynthetic gene cluster of Streptomyces violaceoruber Tu22: sequence analysis and expression in a heterologous host. (Chem Biol. , 1998) Curator's comment: [PMID: 9831526](1998) entire granaticin gene cluster(gra cluster)の報告。 ORF26: deoxyhexose生合成に関連したoxidoreductasesの可能性あり。 配列解析のみ。 -- [Pubmed登録なし]Mechanism of the 2-Deoxygenation Step in the Biosynthesis of the Deoxyhexose Moieties of the Antibiotics Granaticin and Oleandomycin. J. Am. Chem. Soc. 1999/abstract gra-orf27 or Tu99-orf10 + dTDP-4-keto-6-deoxyglucose → dTDP + maltol 明らかに酵素反応は不安定な化合物を産生しており、たぶんdTDP-3,4-diketo-2,6-dideoxyglucoseまたはその2,3-enolで、dTDPの容易な除去を起こす。 Gra-orf26 + dTDP-4-keto-6-deoxyglucose + NAD(P)H → 反応なし Gra-orf26 + dTDP-4-keto-6-deoxyglucose + NAD(P)H + Gra-orf27 → dTDP-4-keto-2,6-dideoxyglucose Gra-orf27をTu99-orf10で、Gra-orf26をTu99-orf11で置き換えても同じ産物を得た。(Tu99 genesはoleandomycin生合成genes) NADPHがbetterな還元剤だが、NADHでも代わりできる。 Gra-orf27 または Tu99-orf10は、dTDP-4-keto-6-deoxyglucose 2,3-dehydratasesとして働き、 dTDP-4-keto-6-deoxyglucose → dTDP-3,4-diketo-2,6-dideoxyglucoseへ変換する。 dTDP-3,4-diketo-2,6-dideoxyglucoseは3-ketoreductasesであるGra-orf26 または Tu99-orf11 によって還元的に捕獲され、dTDP-4-keto-2,6-dideoxyglucoseを与える。